Crosstalk between circRNAs and the MAPK signaling pathway in cancer progression
Crosstalk between circRNAs and the MAPK signaling pathway in cancer progression. Mohammad Zahedi, et al. Discov Oncol. 2026 Dec;17(NA). PMC13190883, F1

An overview of the MAPK signaling pathways and upstream stimuli

Text mining of the figure suggests these Homo sapiens genes: ASD1, SKP1
